Non-Ketotic Hyperglycinemia
Source: PathBank, through Pathway Commons. Organism: Homo sapiens.
Genes (26): AGXT, ALAS1, ALDH2, AMT, BHMT, CBS, CTH, DLD, DMGDH, GAMT, GARS1, GATM, GCAT, GLDC, GLYCTK, GNMT, MAOA, PHGDH, PSAT1, PSPH, SARDH, SARS1, SDS, SHMT1, SHMT2, SRR
Small molecules (49): (6R)-5,10-methylenetetrahydrofolate(2-); (R)-lipoic acid; 2-oxobutanoic acid; 2-oxoglutaric acid; 3-hydroxypyruvic acid; 3-phosphoglyceric acid; 3-phosphonooxypyruvic acid; 5,6,7,8-tetrahydrofolic acid; 5-aminolevulinic acid; 8-[(Aminomethyl)sulfanyl]-6-sulfanyloctanoic acid; ADP; ATP; Coenzyme A; D-glyceric acid; D-serine; L-2-amino-3-oxobutanoic acid; L-alanine; L-arginine; L-cystathionine; L-cysteine; L-glutamic acid; L-methionine; L-serine; N,N-dimethylglycine; NAD(+); NADH; O-phospho-L-serine; S-adenosyl-L-homocysteine; S-adenosyl-L-methionine; acetyl-CoA; adenosine 5'-monophosphate; aminoacetone; ammonia; carbon dioxide; creatine; dihydrolipoic acid; formaldehyde; glycine; glycine betaine; glyoxylic acid; guanidinoacetic acid; homocysteine; hydrogen peroxide; methylglyoxal; orotidine 5'-phosphate; pyruvic acid; sarcosine; succinyl-CoA; water
Pathway Commons derived these pairs by rule from the database's reactions. Any PMIDs belong to those reactions, and may not test the pair.

Network:
- AGXT catalyses a step that precedes the step catalysed by ALAS1 [PMID 2095458, 6783036]; GATM [PMID 3800397, 6783036]; GCAT [PMID 6783036]; GLDC; SHMT2 [PMID 6783036, 8999870].
- ALAS1 catalyses a step that precedes the step catalysed by ALDH2; DLD [PMID 1429740, 1542694, 1939222, 2095458, 2188967, 2263504 and 19 more].
- ALDH2 catalyses a step that precedes the step catalysed by AGXT, DLD.
- AMT catalyses a step that precedes the step catalysed by DLD; SHMT2 [PMID 6469978, 8505317, 8611185, 9038835, 15355973, 21876188].
- BHMT catalyses a step that precedes the step catalysed by CBS; DMGDH [PMID 6180732, 8798461].
- CBS catalyses a step that precedes the step catalysed by BHMT; CTH [PMID 681363, 6456763, 10052942, 10212249, 11524006, 19261609 and 1 more].
- Each of CTH, MAOA catalyses a step that precedes the step catalysed by SDS.
- DLD catalyses a step that precedes the step catalysed by GCAT [PMID 1542694, 2263504, 10712613, 12372595, 15355973, 16436377]; GLDC.
- DMGDH catalyses a step that precedes the step catalysed by GNMT.
- GAMT catalyses a step that precedes the step catalysed by GNMT [PMID 2001229, 10843803, 11810299].
- GATM catalyses a step that precedes the step catalysed by AGXT, ALAS1, GCAT, GLDC, SHMT2.
- GCAT catalyses a step that precedes the step catalysed by DLD [PMID 1429740, 1542694, 2263504, 2365818, 2914958, 3718468 and 5 more].
- GLDC catalyses a step that precedes the step catalysed by AMT.
- GLYCTK catalyses a step that precedes the step catalysed by PHGDH [PMID 11751922].
- GNMT catalyses a step that precedes the step catalysed by ALAS1, SARDH, SHMT1, SHMT2; GAMT [PMID 2001229, 10843803, 11810299].
- PHGDH catalyses a step that precedes the step catalysed by GLYCTK; PSAT1 [PMID 10713460, 11751922, 12633500, 19235232].
- PSAT1 catalyses a step that precedes the step catalysed by PHGDH; PSPH [PMID 9188776, 9573387, 12213811, 12633500].
- PSPH catalyses a step that precedes the step catalysed by CBS [PMID 681363, 6456763, 9188776, 10052942, 11524006, 12213811 and 1 more]; SDS [PMID 2674117, 9188776, 9573387, 12213811, 18342636]; SHMT1 [PMID 8505317, 8611185, 9038835, 9188776, 9573387, 9753690 and 1 more]; SRR [PMID 9188776, 11054547, 12213811, 12393813, 15193426, 15536068 and 2 more].
- SARDH catalyses a step that precedes the step catalysed by AGXT, GATM, GNMT, SHMT1; GCAT [PMID 2263504, 10444331, 10712613]; GLDC [PMID 1959641, 1993704, 2025283, 10444331, 15355973, 22825317]; SHMT2 [PMID 8505317, 8611185, 9038835, 10444331, 21876188, 22825317].
- SDS catalyses a step that precedes the step catalysed by CBS, SHMT1, SRR.
- SHMT1 catalyses a step that precedes the step catalysed by ALAS1 [PMID 627563, 2095458, 8505317]; CBS [PMID 681363, 8505317, 19531479]; GARS1 [PMID 627563, 3110140, 6795186, 8505317, 9753690, 11802770 and 1 more]; GNMT [PMID 627563, 3110140, 6795186, 8505317, 8611185, 9038835 and 5 more]; SDS [PMID 2674117, 8505317, 8611185, 9038835, 18342636]; SHMT2 [PMID 627563, 8999870]; SRR [PMID 8505317, 11054547].
- SHMT2 catalyses a step that precedes the step catalysed by AGXT [PMID 6783036, 8999870]; AMT [PMID 627563, 6469978, 8505317, 8611185, 9038835, 15355973 and 1 more]; GATM [PMID 3800397, 8999870]; GCAT [PMID 627563, 2263504, 8505317, 8611185, 8999870, 9038835 and 1 more]; GLDC [PMID 627563, 8505317, 8611185, 9038835, 15355973]; GNMT [PMID 8999870]; SHMT1.
- acetyl-CoA is consumed under control of GCAT.
- water is consumed under control of CTH, SHMT1.
- succinyl-CoA is consumed under control of ALAS1.
- S-adenosyl-L-methionine is consumed under control of GNMT [PMID 10843803, 11810299].
- glycine is consumed under control of AGXT, GARS1; ALAS1 [PMID 2263504]; GATM [PMID 8547310]; GCAT [PMID 2263504, 10712613]; GLDC [PMID 15355973]; GNMT [PMID 10843803, 11810299]; SHMT1, SHMT2 [PMID 8505317, 8611185, 9038835].
- sarcosine is consumed under control of GNMT; SARDH [PMID 10444331].
- (6R)-5,10-methylenetetrahydrofolate(2-) is consumed under control of SHMT1, SHMT2 [PMID 8505317, 8611185, 9038835].
- O-phospho-L-serine is consumed under control of PSAT1; PSPH [PMID 9188776, 9573387].
- Each of orotidine 5'-phosphate, L-arginine is consumed under control of GATM.
- Each of NAD(+), dihydrolipoic acid is consumed under control of DLD.
- Each of L-glutamic acid, 2-oxoglutaric acid is consumed under control of PSAT1.
- ammonia is consumed under control of SDS.
- guanidinoacetic acid is consumed under control of GAMT [PMID 2001229, 8651275]; GATM [PMID 8547310].
- S-adenosyl-L-homocysteine is consumed under control of GAMT [PMID 2001229]; GNMT.
- glyoxylic acid is consumed under control of AGXT [PMID 1703535, 2363689, 3416563, 12899834, 15802217].
- 8-[(Aminomethyl)sulfanyl]-6-sulfanyloctanoic acid is consumed under control of AMT.
- L-alanine is consumed under control of AGXT [PMID 1703535, 9038835, 9783918].
- 3-phosphoglyceric acid is consumed under control of GLYCTK, PHGDH.
- L-serine is consumed under control of AGXT [PMID 9783918, 10960483]; CBS, SARS1, SRR; SDS [PMID 2674117]; SHMT1, SHMT2 [PMID 8505317, 8611185, 9038835].
- methylglyoxal is consumed under control of ALDH2.
- homocysteine is consumed under control of BHMT, CBS.
- L-cystathionine is consumed under control of CTH [PMID 10212249, 10727430, 15189131, 19261609].
- N,N-dimethylglycine is consumed under control of DMGDH [PMID 1123190, 10767172].
- glycine betaine is consumed under control of BHMT [PMID 8798461, 9281325, 18230605, 18457970, 23665415].
- aminoacetone is consumed under control of MAOA.
- 5,6,7,8-tetrahydrofolic acid is consumed under control of AMT, SHMT1, SHMT2.
- (R)-lipoic acid is consumed under control of GLDC.
- 3-hydroxypyruvic acid is consumed under control of AGXT.
- 3-phosphonooxypyruvic acid is consumed under control of PHGDH; PSAT1 [PMID 12633500].
- D-glyceric acid is consumed under control of GLYCTK.
- pyruvic acid is consumed under control of AGXT, SDS.
- acetyl-CoA is used to produce Coenzyme A, L-2-amino-3-oxobutanoic acid.
- water is used to produce 2-oxobutanoic acid, 5,6,7,8-tetrahydrofolic acid, L-cysteine, L-serine, ammonia.
- succinyl-CoA is used to produce 5-aminolevulinic acid, Coenzyme A.
- S-adenosyl-L-methionine is used to produce sarcosine [PMID 10843803, 11810299]; S-adenosyl-L-homocysteine [PMID 1528988, 1594447, 1847521, 1965190, 2001229, 2403362 and 29 more].
- glycine is used to produce 5,6,7,8-tetrahydrofolic acid, 8-[(Aminomethyl)sulfanyl]-6-sulfanyloctanoic acid, Coenzyme A, L-alanine, carbon dioxide, glyoxylic acid, orotidine 5'-phosphate; S-adenosyl-L-homocysteine, sarcosine [PMID 10843803, 11810299]; adenosine 5'-monophosphate [PMID 911815, 1874447, 1998498, 2176490, 2785919, 3170595 and 24 more]; guanidinoacetic acid [PMID 8547310]; L-serine [PMID 8505317, 8611185, 9038835]; 5-aminolevulinic acid [PMID 2263504]; L-2-amino-3-oxobutanoic acid [PMID 10712613].
- sarcosine is used to produce S-adenosyl-L-methionine; glycine [PMID 10444331, 10642506]; formaldehyde [PMID 10642506].
- (6R)-5,10-methylenetetrahydrofolate(2-) is used to produce L-serine [PMID 8505317, 8611185, 9038835]; 5,6,7,8-tetrahydrofolic acid.
- O-phospho-L-serine is used to produce 3-phosphonooxypyruvic acid, L-glutamic acid; L-serine [PMID 9188776, 9573387].
- orotidine 5'-phosphate is used to produce L-arginine, glycine.
- Each of NAD(+), dihydrolipoic acid is used to produce (R)-lipoic acid, NADH.
- L-glutamic acid is used to produce 2-oxoglutaric acid, O-phospho-L-serine.
- ammonia is used to produce L-serine.
- guanidinoacetic acid is used to produce L-arginine, S-adenosyl-L-methionine; glycine [PMID 8547310]; creatine [PMID 2001229].
- L-arginine is used to produce guanidinoacetic acid, orotidine 5'-phosphate.
- S-adenosyl-L-homocysteine is used to produce S-adenosyl-L-methionine [PMID 2001229, 2403362, 9380738, 11559542]; creatine, glycine.
- glyoxylic acid is used to produce glycine, pyruvic acid.
- 8-[(Aminomethyl)sulfanyl]-6-sulfanyloctanoic acid is used to produce (6R)-5,10-methylenetetrahydrofolate(2-), ammonia, dihydrolipoic acid.
- L-alanine is used to produce glycine [PMID 1703535, 9038835, 9783918, 15240345]; L-serine, pyruvic acid.
- 3-phosphoglyceric acid is used to produce 3-phosphonooxypyruvic acid, ATP, D-glyceric acid.
- L-serine is used to produce 3-hydroxypyruvic acid, D-serine, ammonia, pyruvic acid, water; (6R)-5,10-methylenetetrahydrofolate(2-), glycine [PMID 8505317, 8611185, 9038835]; adenosine 5'-monophosphate [PMID 911815, 1874447, 1998498, 2176490, 2785919, 3170595 and 23 more]; L-alanine [PMID 6469715, 9783918, 10347152, 10960483]; L-cystathionine [PMID 681363, 9790750].
- methylglyoxal is used to produce pyruvic acid.
- homocysteine is used to produce L-cystathionine, L-methionine, N,N-dimethylglycine, water.
- L-cystathionine is used to produce 2-oxobutanoic acid, ammonia [PMID 10212249, 19261609]; L-cysteine [PMID 10727430, 15189131].
- N,N-dimethylglycine is used to produce formaldehyde, sarcosine [PMID 1123190, 10767172].
- glycine betaine is used to produce L-methionine, N,N-dimethylglycine [PMID 9281325].
- aminoacetone is used to produce ammonia, hydrogen peroxide, methylglyoxal.
- 5,6,7,8-tetrahydrofolic acid is used to produce (6R)-5,10-methylenetetrahydrofolate(2-), ammonia, dihydrolipoic acid, glycine, water.
- (R)-lipoic acid is used to produce 8-[(Aminomethyl)sulfanyl]-6-sulfanyloctanoic acid, carbon dioxide.
- 3-hydroxypyruvic acid is used to produce L-serine, pyruvic acid.
- 2-oxoglutaric acid is used to produce 3-phosphonooxypyruvic acid, L-glutamic acid.
- 3-phosphonooxypyruvic acid is used to produce O-phospho-L-serine [PMID 12633500]; 2-oxoglutaric acid, 3-phosphoglyceric acid.
- D-glyceric acid is used to produce 3-phosphoglyceric acid.
- pyruvic acid is used to produce 3-hydroxypyruvic acid, L-alanine, L-serine, glyoxylic acid.
- L-2-amino-3-oxobutanoic acid is used to produce aminoacetone.
- AGXT controls production of glycine [PMID 1703535, 9038835, 9783918]; 3-hydroxypyruvic acid, L-serine, glyoxylic acid, pyruvic acid; L-alanine [PMID 9783918, 10960483].
- ALAS1 controls production of Coenzyme A; 5-aminolevulinic acid [PMID 2263504].
- ALDH2 controls production of pyruvic acid.
- AMT controls production of (6R)-5,10-methylenetetrahydrofolate(2-) [PMID 15355973]; ammonia [PMID 6469978]; dihydrolipoic acid.
- BHMT controls production of L-methionine, N,N-dimethylglycine [PMID 9281325].
- CBS controls production of water; L-cystathionine [PMID 10052942, 11524006].
- CTH controls production of ammonia [PMID 6456763, 10212249, 11578145, 16037612, 16444005, 17451884 and 2 more]; L-cysteine [PMID 10727430, 15189131]; 2-oxobutanoic acid [PMID 6456763, 10212249, 11578145, 16037612, 16444005, 19261609].
- DLD controls production of (R)-lipoic acid, NADH.
- DMGDH controls production of sarcosine [PMID 1123190, 10767172]; formaldehyde [PMID 1123190, 10767172, 11231903].
- GAMT controls production of S-adenosyl-L-methionine, creatine [PMID 2001229].
- Each of GARS1, SARS1 controls production of adenosine 5'-monophosphate.
- GATM controls production of glycine [PMID 8547310]; L-arginine, orotidine 5'-phosphate; guanidinoacetic acid [PMID 8547310, 9148748, 9218780, 11555793].
- GCAT controls production of Coenzyme A; L-2-amino-3-oxobutanoic acid [PMID 10712613].
- GLDC controls production of 8-[(Aminomethyl)sulfanyl]-6-sulfanyloctanoic acid, carbon dioxide.
- GLYCTK controls production of 3-phosphoglyceric acid, D-glyceric acid.
- GNMT controls production of S-adenosyl-L-methionine, glycine; S-adenosyl-L-homocysteine, sarcosine [PMID 10843803, 11810299].
- MAOA controls production of ammonia [PMID 4398930, 6408492, 8211186, 8515683]; hydrogen peroxide [PMID 2764901, 3996536, 4156831, 4398930, 6408492, 8211186 and 12 more]; methylglyoxal.
- PHGDH controls production of 3-phosphoglyceric acid; 3-phosphonooxypyruvic acid [PMID 19235232].
- PSAT1 controls production of O-phospho-L-serine [PMID 12633500]; 2-oxoglutaric acid, 3-phosphonooxypyruvic acid, L-glutamic acid.
- PSPH controls production of L-serine [PMID 9188776, 9573387].
- SARDH controls production of glycine [PMID 10444331]; formaldehyde [PMID 10444331, 22825317].
- SDS controls production of L-serine, ammonia, pyruvic acid.
- SHMT1 controls production of 5,6,7,8-tetrahydrofolic acid, water; glycine [PMID 627563, 8505317, 8611185, 9038835]; (6R)-5,10-methylenetetrahydrofolate(2-), L-serine [PMID 8505317, 8611185, 9038835].
- SHMT2 controls production of glycine [PMID 627563, 8505317, 8611185, 9038835]; (6R)-5,10-methylenetetrahydrofolate(2-), L-serine [PMID 8505317, 8611185, 9038835]; 5,6,7,8-tetrahydrofolic acid.
- SRR controls production of D-serine [PMID 11054547, 12393813, 15193426, 15536068, 20106978, 24795622].
- Each of acetyl-CoA, succinyl-CoA reacts with glycine.
- water reacts with (6R)-5,10-methylenetetrahydrofolate(2-), L-cystathionine, glycine.
- S-adenosyl-L-methionine reacts with glycine [PMID 10843803, 11810299].
- glycine reacts with (6R)-5,10-methylenetetrahydrofolate(2-) [PMID 8505317, 8611185, 9038835]; (R)-lipoic acid, L-arginine, pyruvic acid.
- Each of sarcosine, guanidinoacetic acid reacts with S-adenosyl-L-homocysteine.
- O-phospho-L-serine reacts with 2-oxoglutaric acid.
- orotidine 5'-phosphate reacts with guanidinoacetic acid.
- NAD(+) reacts with dihydrolipoic acid.
- L-glutamic acid reacts with 3-phosphonooxypyruvic acid.
- ammonia reacts with pyruvic acid.
- ADP reacts with 3-phosphoglyceric acid.
- glyoxylic acid reacts with L-alanine.
- 8-[(Aminomethyl)sulfanyl]-6-sulfanyloctanoic acid reacts with 5,6,7,8-tetrahydrofolic acid.
- L-alanine reacts with 3-hydroxypyruvic acid.
- L-serine reacts with 5,6,7,8-tetrahydrofolic acid, homocysteine, pyruvic acid.
- homocysteine reacts with glycine betaine.